RAB5IF (chromosome 20 open reading frame 24)
Signalling relations curated in SPIKE. Organism: Homo sapiens.

Interacts with: DDX3X (IP) [PMID 17353931]; DDX5 (Y2H) [PMID 17145710, 17353931]; BRINP1 (IP) [PMID 17353931]; DYNC1H1 (Y2H) [PMID 17145710, 17353931]; AIFM1 (Y2H) [PMID 17145710, 17353931]; ATXN10 (Y2H) [PMID 17145710, 17353931]; HACD3 (Y2H) [PMID 17145710, 17353931]; FANCI (Y2H) [PMID 17145710, 17353931]; MRPL41 (Y2H) [PMID 17145710]; TNPO3 (Y2H) [PMID 17145710, 17353931]; ATP5MK (Y2H) [PMID 17145710, 17353931]; FAR1 (Y2H) [PMID 17145710, 17353931]; SSR4 (Y2H) [PMID 17145710, 17353931]; SSR3 (Y2H) [PMID 17145710, 17353931]; HNRNPM (Y2H) [PMID 17145710, 17353931]; SURF4 (Y2H) [PMID 17145710, 17353931]; TMEM33 (Y2H) [PMID 17145710]; ATAD3B (IP) [PMID 17353931]; ANKRD6 (Y2H) [PMID 17145710]; CCAR2 (Y2H) [PMID 17145710]; ARL1 (Y2H) [PMID 17145710]; TUBGCP4 (IP) [PMID 17353931]; ARMC6 (Y2H) [PMID 17145710]; MRPL23 (Y2H) [PMID 17145710, 17353931]; RPN1 (Y2H) [PMID 17145710]
Interacts with: RPN2 (Y2H) [PMID 17145710, 17353931]; ATAD3A (Y2H) [PMID 17145710, 17353931]; KRTCAP2 (Y2H) [PMID 17145710, 17353931]; IPO11 (Y2H) [PMID 17145710, 17353931]; MRPL27 (IP) [PMID 17353931]; SPTLC1 (Y2H) [PMID 17145710, 17353931]; CERS2 (Y2H) [PMID 17145710, 17353931]; EHD4 (Y2H) [PMID 17145710]; ABCD3 (Y2H) [PMID 17145710, 17353931]; NUP93 (Y2H) [PMID 17145710, 17353931]; CLPX (Y2H) [PMID 17145710, 17353931]; MAGED2 (IP) [PMID 17353931]; SLC25A12 (Y2H) [PMID 17145710, 17353931]; GCN1 (Y2H) [PMID 17145710, 17353931]; RFXANK (Y2H) [PMID 17145710, 17353931]; MPC2 (Y2H) [PMID 17145710]; PSMD3 (Y2H) [PMID 17145710, 17353931]; AHSA1 (Y2H) [PMID 17145710, 17353931]; XPO7 (Y2H) [PMID 17145710, 17353931]; PHLDA3 (Y2H) [PMID 17145710, 17353931]; CLPP (Y2H) [PMID 17145710]